Organism: Mus musculus

Receptors in cell-cell communication lists:
1. Adra1a (Alpha-1A adrenergic receptor): listed by CellChatDB v2; Adrenaline signalling; non-protein signaling; PMID 32514164
2. Adra1b (Alpha-1B adrenergic receptor): listed by CellChatDB v2; Adrenaline signalling; non-protein signaling
3. Adra1d (Alpha-1D adrenergic receptor): listed by CellChatDB v2; Adrenaline signalling; non-protein signaling
4. Adra2a (Alpha-2A adrenergic receptor): listed by CellChatDB v2; Adrenaline signalling; non-protein signaling
5. Adra2b (Alpha-2B adrenergic receptor): listed by CellChatDB v2; Adrenaline signalling; non-protein signaling
6. Adra2c (Alpha-2C adrenergic receptor): listed by CellChatDB v2; Adrenaline signalling; non-protein signaling
7. Adrb1 (Beta-1 adrenergic receptor): listed by CellChatDB v2; Adrenaline signalling; non-protein signaling
8. Adrb2 (Beta-2 adrenergic receptor): listed by CellChatDB v2; Adrenaline signalling; non-protein signaling
9. Adrb3 (Beta-3 adrenergic receptor): listed by CellChatDB v2; Adrenaline signalling; non-protein signaling

Ligand: Pnmt+Slc18a1